Reaction: (E)-sinapyl alcohol + NADP(+) = H(+) + (E)-sinapaldehyde + NADPH
Mass and charge balanced.
Compounds:
- (E)-sinapyl alcohol (MNXM1368947; chebi:64557), C11H14O4, charge 0, SMILES COC1=CC(/C=C/CO)=CC(OC)=C1O
- NADP(+) (MNXM5; chebi:58349), C21H25N7O17P3, charge -3, SMILES NC(=O)C1=CC=C[N+]([C@@H]2O[C@H](COP(=O)([O-])OP(=O)([O-])OC[C@H]3O[C@@H](N4C=NC5=C4N=CN=C5N)[C@H](OP(=O)([O-])[O-])[C@@H]3O)[C@@H](O)[C@H]2O)=C1
- H(+) (MNXM1; mnx:PROTON), H, charge 1, SMILES [H+]
- (E)-sinapaldehyde (MNXM2283; chebi:27949), C11H12O4, charge 0, SMILES COC1=CC(/C=C/C=O)=CC(OC)=C1O
- NADPH (MNXM738702; chebi:57783), C21H26N7O17P3, charge -4, SMILES NC(=O)C1=CN([C@@H]2O[C@H](COP(=O)([O-])OP(=O)([O-])OC[C@H]3O[C@@H](N4C=NC5=C4N=CN=C5N)[C@H](OP(=O)([O-])[O-])[C@@H]3O)[C@@H](O)[C@H]2O)C=CC1

The same reaction in each source database:
- KEGG: Sinapyl alcohol + NADP+ <=> Sinapoyl aldehyde + NADPH + H+
- MetaCyc: sinapyl alcohol + NADP+ <= sinapaldehyde + NADPH + H+
- Rhea: (E)-sinapyl alcohol + NADP(+) = (E)-sinapaldehyde + NADPH + H(+)
- ModelSEED: NADPH + H+ + Sinapaldehyde = NADP + Sinapyl alcohol

Names: sinapyl alcohol:NADP+ oxidoreductase; Sinapyl alcohol:NADP+ oxidoreductase; R03918; cinnamyl-alcohol dehydrogenase
EC numbers: 1.1.1.195 (cinnamyl-alcohol dehydrogenase)
Source identifiers: KEGG R03918, MetaCyc RXN-1125, Rhea 45704, ModelSEED rxn02758
MetaNetX MNXR195745
